Text mining of the figure suggests these Homo sapiens genes: VLDLR, DAB1, SRC, CRK, CRKL, PDK1

Caption: Reelin signaling pathway. The secretion of the protein, its binding to the receptors, and the occurring changes in the neurons [47,49]
Paper: Reelin Signaling and Synaptic Plasticity in Schizophrenia. Renata Markiewicz, et al. Brain Sci. 2023 Dec;13(12). PMC10741648, F1
Pathway figure: Reelin signaling pathway
